MNXR158388: HMR 0867

Reaction: Fuc-alpha1->2Gal-beta1->3GlcNAc-beta1->3Gal-beta1->4Glc-beta1-1'Cer + UDP-N-acetyl-alpha-D-galactosamine = UDP + Type IA glycolipid
Not balanced or not checked.

The same reaction in each source database:
- BiGG HMR_0867 (HMR 0867): H+ + UDP C9H11N2O12P2 + Type IA glycolipid = UDP-N-acetyl-D-galactosamine + Fuc-alpha1->2Gal-beta1->3GlcNAc-beta1->3Gal-beta1->4Glc-beta1-1'Cer
